MIBiG BGC0002752: prosekin

Organism: Pseudomonas prosekii LMG 26867 (NCBI taxon 1148509)
Biosynthetic class: NRPS, Type I (release by macrolactonization)
Locus: LT629762.1, positions 5080687-5115654. Evidence linking the locus to the compound: Homology-based prediction
Annotation: completeness complete, quality questionable.

Compounds
- prosekin: SMILES C1(NC(=O)C(CO)NC(=O)C(CC(C)C)NC(=O)C(CC(C)C)NC(=O)C(NC(=O)C(CCC(O)=O)NC(=O)C(CC(C)C)NC(=O)CC(CCCCCCC)O)C(C)OC(=O)C(C(C)CC)NC1=O)C(CC)C; structure evidence: NMR

Genes, in cluster order
- SAMN05216222_4717 (SDT49830.1): outer membrane protein, multidrug efflux system. predicted role: transport
- SAMN05216222_4718 (SDT49844.1): regulatory protein, luxR family
- SAMN05216222_4719 (SDT49871.1): arthrofactin-type cyclic lipopeptide synthetase A. predicted role: biosynthetic; domain order Condensation_Starter - AMP-binding - PCP - Condensation_Dual - AMP-binding - PCP
- SAMN05216222_4720 (SDT49885.1): arthrofactin-type cyclic lipopeptide synthetase B. predicted role: biosynthetic; domain order Condensation_Dual - AMP-binding - PCP - Condensation_Dual - AMP-binding - PCP - Condensation_Dual - AMP-binding - PCP - Condensation_Dual - AMP-binding - PCP
- SAMN05216222_4721 (SDT49904.1): arthrofactin-type cyclic lipopeptide synthetase C. predicted role: biosynthetic; domain order Condensation_Dual - AMP-binding - PCP - Condensation_LCL - AMP-binding - PCP - Thioesterase - Thioesterase
- SAMN05216222_4722 (SDT49920.1): membrane fusion protein, macrolide-specific efflux system. predicted role: transport
- SAMN05216222_4723 (SDT49938.1): macrolide transport system ATP-binding/permease protein. predicted role: transport
- SAMN05216222_4724 (SDT49952.1): DNA-binding response regulator, NarL/FixJ family, contains REC and HTH domains

References: doi:10.1128/AEM.01869-21